# CIPC (CLOCK interacting pacemaker)

Organism: Homo sapiens
Source: CollecTRI2
Regulator class: candidate transcription cofactor
Content: signed links from curated resources and from text mining of abstracts (ExTRI2); counts in brackets are statements of an increase or a decrease

Repressed targets (3):
- BMAL1 (basic helix-loop-helix ARNT like 1): ExTRI2 (0 up, 2 down); PMID 19341811, 17310242
- CLOCK (clock circadian regulator): ExTRI2 (1 up, 2 down); PMID 17310242, 28669630, 19341811
- MAPK1 (mitogen-activated protein kinase 1): ExTRI2 (1 up, 1 down); PMID 26657846

Targets with no sign in the literature, given a positive sign by the database's default rules (1):
- CAD (carbamoyl-phosphate synthetase 2, aspartate transcarbamylase, and dihydroorotase): ExTRI2; PMID 26657846
